Organism: Homo sapiens

Regulation collected from pathway and interaction resources:
Signalling regulators without a cited paper, each acts on [this gene product]: ATM [SPIKE]; CDK2 [HPRD, PhosphoSite, iPTMnet]
AR (Androgen receptor) regulates transcription of [this gene product] [HTRIdb; PMID 20610535]
Phosphorylation at Ser836 by CDK2 [HPRD, PhosphoSite]
Binding partners, no direction known: IFRD2 [HINT, IntAct; PMID 33961781, 35915257]; UBA52 [HINT, IntAct, SPIKE; PMID 33961781, 35271311, 35915257, 19549727]; YBX1 [HINT, SPIKE; PMID 35271311, 19549727]

Intercellular roles and location: intracellular
NetPath pathways: Thymic stromal lymphopoietin (TSLP)
SignaLink pathways: TGF

Target: UBE2O
Identifier: Q9C0C9
Protein name: (E3-independent) E2 ubiquitin-conjugating enzyme